Targeting alterations in the RAF-MEK pathway
Targeting alterations in the RAF-MEK pathway. Rona Yaeger, et al. Cancer Discov. ;9(3):329-341. PMC6397699, F5

The efficacy of specific inhibitors (green “+”: active; red “-”, inactive) and a potential rational therapeutic approach (blue boxes) are shown for each class of BRAF or MEK mutation. In general, the therapeutic approach for each class of mutation is based on its classification as an “activator” or “amplifier”, with activators requiring targeting downstream of or at the level of the mutation, and with amplifiers requiring upstream inhibition in combination with downstream inhibition. The level at which the pathway is targeted in each scenario is marked in orange. For MEK mutants, upstream inhibition would include RAF inhibition in BRAFV600 cancers or RTK inhibition in RAS/BRAF wild type cancers. In some cases, upstream inhibition may be helpful even when targeting activator mutations as a means of disrupting adaptive feedback reactivation of MAPK signaling, for example as when adding an RTK inhibitor (e.g., anti-EGFR antibodies) in BRAFV600 colorectal cancers (CRC).
